Automatic matches of the figure's words to Caenorhabditis elegans gene names (unchecked): ced-1, ced-7, ced-6, epn-1, chc-1, dyn-1, ced-2, ced-5, ced-10, ced-12
Automatic matches of the figure's words to Homo sapiens gene names (unchecked): EPN1, MEGF10, MEGF11
Automatic matches of the figure's words to Mus musculus gene names (unchecked): Epn1, Megf10, Megf11

Caption: CHC-1 and EPN-1 promote actin polymerization in response to CED-1 signaling. (A) Two parallel pathways that regulate apoptotic-cell engulfment. The mammalian homologs of C. elegans proteins are indicated in parentheses. (B) Model depicting how CHC-1 and EPN-1 regulate cytoskeleton polymerization and promote pseudopod extension. In response to the ‘eat me’ signal, CED-1 initiates a signaling pathway that recruits EPN-1 to the plasma membrane at the site of engulfment through PtdIns(4,5)P2 and perhaps direct interaction. EPN-1 further recruits CHC-1 to the same site. CHC-1 oligomerizes into a scaffold upon which actin molecules assemble into polymers, driving pseudopod extension around the apoptotic cell.
Paper: Phagocytic receptor signaling regulates clathrin and epsin-mediated cytoskeletal remodeling during apoptotic cell engulfment in C. elegans. Qian Shen, et al. Development. 2013 Aug 1;140(15):3230-3243. PMC3931732, F9
Pathway figure: CHC-1 and EPN-1 promote actin polymerization in response to CED-1 signaling
